Relations of Homo sapiens RPSAP12 in Comparative Toxicogenomics Database, through Pathway Commons

RPSAP12 is affected by 17beta-estradiol [PMID 20823114]; 5-azacytidine [PMID 20823114]; bucladesine [PMID 20823114]; chloropicrin [PMID 26352163, 28476498]; medroxyprogesterone acetate [PMID 20823114]; methylparaben [PMID 31745603].